EC 4.1.2.35: propioin synthase

Other names: 4-hydroxy-3-hexanone aldolase; 4-hydroxy-3-hexanone propanal-lyase
Class: Lyases (EC 4.-.-.-) > Carbon-carbon lyases (EC 4.1.-.-) > Aldehyde-lyases (EC 4.1.2.-)
Reaction catalysed:
- 4-hydroxyhexan-3-one = 2 propanal
Rhea reactions: 4-hydroxyhexan-3-one = 2 propanal (RHEA:11100)
